The anthocyanin biosynthesis pathway and side branches
Floral Color, Anthocyanin Synthesis Gene Expression and Control in Cape Erica Species. N C Le Maitre, et al. Front Plant Sci. 2019;10:1565. PMC6892755, Figure 1

The anthocyanin biosynthesis pathway and side branches. Chalcone synthase (CHS), chalcone isomerase (CHI), flavanone hydroxylase (F3H), flavonoid 3′ hydroxylase (F3′H), flavonoid 3′, 5′ hydroxylase (F3′5′H) dihydroflavanol-4-reductase (DFR), anthocyanin synthase (ANS), UDP 3-O-gylcosyltransferase (UDP-GST), flavanol synthase (FLS) and leucoanthocyanidin reductase (LAR).

Text mining of the figure suggests these Homo sapiens genes: CHRDL1, LYST, PTPRF
